A compound

Pathways:
* Biosynthesis of nucleotide sugars (map01250)

This compound is GDP-4-keto-6-deoxy-D-lyxo-heptose.
KEGG compound C17280
